Chitin
Homo sapiens, Comparative Toxicogenomics Database, MeSH D002686

Interactions in context:
- [Protein Synthesis Inhibitors binds to Chitin] which results in decreased expression of IGF1R mRNA (PMID 30041514)
- [[Aptamers, Nucleotide binds to Chitin] which binds to MUC1 protein] promotes the reaction [[Docetaxel binds to Chitin] which results in decreased expression of MMP9 mRNA] (PMID 30041514)
- [[Aptamers, Nucleotide binds to Chitin] which binds to MUC1 protein] promotes the reaction [[Protein Synthesis Inhibitors binds to Chitin] which results in decreased expression of MMP9 mRNA] (PMID 30041514)
- [Docetaxel binds to Chitin] which results in decreased expression of MMP9 mRNA (PMID 30041514)
- [Protein Synthesis Inhibitors binds to Chitin] which results in decreased expression of MMP9 mRNA (PMID 30041514)
- [Aptamers, Nucleotide binds to Chitin] which binds to MUC1 protein (PMID 30041514)
- [[Aptamers, Nucleotide binds to Chitin] which binds to MUC1 protein] promotes the reaction [[Docetaxel binds to Chitin] which results in decreased expression of VEGFA mRNA] (PMID 30041514)
- [[Aptamers, Nucleotide binds to Chitin] which binds to MUC1 protein] promotes the reaction [[Protein Synthesis Inhibitors binds to Chitin] which results in decreased expression of STAT3 mRNA] (PMID 30041514)
- [[Aptamers, Nucleotide binds to Chitin] which binds to MUC1 protein] promotes the reaction [[Protein Synthesis Inhibitors binds to Chitin] which results in decreased expression of VEGFA mRNA] (PMID 30041514)
- [[Aptamers, Nucleotide binds to Chitin] which binds to MUC1 protein] which results in increased uptake of Docetaxel (PMID 30041514)
- [[Aptamers, Nucleotide binds to Chitin] which binds to MUC1 protein] which results in increased uptake of Protein Synthesis Inhibitors (PMID 30041514)
- [Docetaxel binds to Chitin] which results in decreased expression of STAT3 mRNA (PMID 30041514)
- [Protein Synthesis Inhibitors binds to Chitin] which results in decreased expression of STAT3 mRNA (PMID 30041514)
- [Docetaxel binds to Chitin] which results in decreased expression of VEGFA mRNA (PMID 30041514)
- [Protein Synthesis Inhibitors binds to Chitin] which results in decreased expression of VEGFA mRNA (PMID 30041514)

Effects on cell and tissue processes:
- [[Aptamers, Nucleotide binds to Chitin] which binds to MUC1 protein] promotes the reaction [[Docetaxel binds to Chitin] which results in increased negative regulation of cell population proliferation], in Mammary Glands, Human, Cell Line, Tumor (PMID 30041514)
- [[Aptamers, Nucleotide binds to Chitin] which binds to MUC1 protein] promotes the reaction [[Protein Synthesis Inhibitors binds to Chitin] which results in increased negative regulation of cell population proliferation], in Mammary Glands, Human, Cell Line, Tumor (PMID 30041514)
- [Docetaxel binds to Chitin] which results in increased negative regulation of cell population proliferation, in Mammary Glands, Human, Cell Line, Tumor (PMID 30041514)
- [Protein Synthesis Inhibitors binds to Chitin] which results in increased negative regulation of cell population proliferation, in Mammary Glands, Human, Cell Line, Tumor (PMID 30041514)
- [[[Aptamers, Nucleotide binds to Chitin] which binds to MUC1 protein] which results in increased uptake of Protein Synthesis Inhibitors] which results in increased positive regulation of post-transcriptional gene silencing by RNA, in Mammary Glands, Human, Cell Line, Tumor (PMID 30041514)
- [[Aptamers, Nucleotide binds to Chitin] which binds to MUC1 protein] which results in increased xenobiotic transmembrane transport, in Mammary Glands, Human, Cell Line, Tumor (PMID 30041514)
